Dietary Antioxidants in p53-Mediated Cancer Chemoprevention and Tumor Suppression
Role of Dietary Antioxidants in p53-Mediated Cancer Chemoprevention and Tumor Suppression. J. P. Jose Merlin, et al. Oxid Med Cell Longev. 2021;2021:9924328. PMC8257365, F1

A schematic of the p53-mediated apoptotic pathways in a mammalian cell. The apoptotic pathways involve intrinsic and extrinsic pathways. p53 activates the extrinsic pathway through the induction of the tumor necrosis factor receptor (TNF-R) superfamily that contains apoptotic death domains such as Fas, DR5, and PERP. Overexpression of p53 enhances levels of Fas at the cell surface by promoting the trafficking of the Fas receptor from the Golgi. Fas is activated by its ligand FasL, and DR5 is initiated by the ligand TRAIL. TNF-R is induced by p53 in response to DNA damage, which also promotes cell death through the caspase-9-mediated intrinsic pathway. The intrinsic pathway is dominated by the Bcl-2 family, including Noxa, Puma, and Bax. Bax is activated by BID to increase the mitochondrial outer membrane permeability, allowing efflux of cytochrome c to cytosol. BID is activated by cellular ROS and also cleaved by caspase-8. BID is a crossregulator between the extrinsic and intrinsic pathways. The released cytochrome c and Apaf-1 form a complex with pro-caspase-9 named apoptosome in which caspase-9 is activated. Caspase-8 is activated by death domains of the extrinsic pathway and cleaves proenzyme to form caspase-3, caspase-6, and caspase-7, which affect cell viability and overall apoptosis induced by p53. Abbreviations: Apaf-1: apoptotic protease-activating factor 1; Bax: Bcl-2-associated X protein; Bcl-2: B-cell lymphoma 2; BID: BH3 domain-only death agonist protein; DR5: death receptor 5; Fas: Fas cell surface death receptor; FasL: Fas ligand; Noxa: damage protein, a proapoptotic BH3-containing protein; p53: tumor suppressor; PERP: p53 apoptosis effector related to PMP22; Puma: p53 upregulated modulator of apoptosis; TNF-R: tumor necrosis factor receptor; TRAIL: tumor necrosis factor-related apoptosis-inducing ligand.

Automatic matches of the figure's words to Homo sapiens gene names (unchecked): BID, BAX, PERP
